Curated chemical-gene interactions, Comparative Toxicogenomics Database
Organism: Homo sapiens

The compound results in decreased expression of mRNA:
- ASCL1, FOXG1, HES5, NEUROD1, NOTCH1 (PMID 23203475)
- ACP5, FOS (PMID 15585240)
- COL1A1 (PMID 11216681)

The compound results in increased expression of mRNA:
- LITAF, TNF (PMID 17408380)
- IL6 (PMID 11771709)
- SRC (PMID 15585240)

The compound affects the secretion of protein:
- CSF2, TNFSF11 (PMID 15046894)
- TNF (PMID 10413987)

The compound results in decreased expression of protein:
- BGLAP (PMID 10225790)
- TNFRSF11B (PMID 15585240)

The compound results in increased expression of protein:
- IL6 (PMID 11771709)

The compound results in decreased secretion of protein:
- TNFRSF11B (PMID 15046894)

The compound results in increased secretion of protein:
- TNFSF11 (PMID 15585240)

Interactions in context:
- Etidronic Acid inhibits the reaction [the compound affects the secretion of TNF protein] (PMID 10413987)
- Ibandronic Acid inhibits the reaction [the compound affects the secretion of TNF protein] (PMID 10413987)

Effects on cell and tissue processes:
- the compound results in decreased cell differentiation, in Bone and Bones, Cell Line, Tumor (PMID 10225790)
- the compound results in increased cell population proliferation, in Osteoblasts (PMID 10225790)
- [the compound results in increased cell population proliferation] which results in increased abundance of Dinoprostone, in Osteoblasts (PMID 10225790)

Compound: Polyethylene (MeSH D020959)
